Caption: Mechanism for the development of COPD driven by oxidative stress. Exogenous oxidants from the environment and endogenous oxidants (released by activated neutrophils, alveolar macrophages and epithelial cells) lead to the production of reactive oxygen species and cause lung tissue damage. It mainly includes lipid peroxidation, Protein damage, DNA damage and Altering signal pathway. (A) Lipid peroxidation results in the hydrolysis of phospholipids in the cell membrane and changes in the structure and permeability of the cell membrane. Arachidonic acid produced by hydrolysis of phosphoric acid molecules, its metabolites thromboxane, prostaglandin E and leukotriene C4 are involved in the inflammatory process. (B) The inactivation of α1-AT breaks the balance between protease and anti-protease, which do great damage to elastin and eventually leads to emphysema. (C) Gene expression of inflammatory mediators induced by DNA damage. (D) Oxidative stress changes TNF-α-mediated signaling pathway, which leads to increased mucus secretion and ciliated cell dysfunction. ROS, reactive oxygen species; AA, arachidonic acid; α1-AT, alpha-1-antitrypsin; Nrf2, nuclear factor erythroid-2-related factor2; HSF, heat shock transcription factor; NF- kB, Nuclear Factor-κB.
Paper: DNA Methylation: A Potential Biomarker of Chronic Obstructive Pulmonary Disease. Lin-Xi He, et al. Front Cell Dev Biol. 2020;8:585. PMC7358425, F1
Pathway figure: Mechanism for the development of COPD driven by oxidative stress
